Candidate Homo sapiens genes, from OCR of the figure and alias matching: LDHA, SDHB, PC, LDHB, NFIC, PDHB, LDHC, GAPDH, PTCRA, DLAT, TNK2, PDHX, PDHA1, PDHA2, DLD

Caption: Biosynthetic pathway of l-valine and by-products of C. glutamicum under oxygen deprivation. Enzymes whose genes were overexpressed are highlighted in black boxes, and enzymes whose genes were disrupted are marked with an X. GAPDH, glyceraldehyde-3-phosphate dehydrogenase; PEPC, phosphoenolpyruvate carboxylase; PC, pyruvate carboxylase; MDH, malate dehydrogenase; SDH, succinate dehydrogenase; NDH, NADH dehydrogenase; MQ, menaquinone; LDH, lactate dehydrogenase; AlaT, alanine transaminase encoded by alaT; AvtA, alanine transaminase encoded by avtA; PDH, pyruvate dehydrogenase; PQO, pyruvare:quinone oxidoreductase; CTF, CoA transferase; PTA, phosphotransacetylase; ACK, acetate kinase; AHAS, acetohydroxy acid synthase; AHAIR, acetohydroxy acid isomeroreductase (AHAIR*, NAD-preferring mutant); DHAD, dihydroxy acid dehydratase; TA, transaminase B; LeuDH, leucine dehydrogenase (L. sphaericus).
Paper: Engineering of Corynebacterium glutamicum for High-Yield l-Valine Production under Oxygen Deprivation Conditions. Satoshi Hasegawa, et al. Appl Environ Microbiol. 2013 Feb;79(4):1250-1257. PMC3568611, Fig 1
Pathway figure: Biosynthetic pathway of l-valine and by-products of C
